MNXR110149: R06329

Reaction: gibberellin A12 (MNXM496901) = gibberellin A53 (MNXM734814)
Not balanced or not checked.
Compounds:
- gibberellin A12 (MNXM496901; chebi:58627), C20H26O4, charge -2, SMILES C=C1C[C@]23C[C@H]1CC[C@H]2[C@]1(C)CCC[C@@](C)(C(=O)[O-])[C@H]1[C@@H]3C(=O)[O-]
- gibberellin A53 (MNXM734814; chebi:143954), C20H26O5, charge -2, SMILES C=C1C[C@]23C[C@@]1(O)CC[C@H]2[C@]1(C)CCC[C@@](C)(C(=O)[O-])[C@H]1[C@@H]3C(=O)[O-]

The same reaction in each source database:
- KEGG R06329: Gibberellin A12 <=> Gibberellin A53
- ModelSEED rxn04202 (R06329): Gibberellin A12 = Gibberellin A53
